Genetic alterations of lung cancer
Rattus norvegicus pathway, WikiPathways WP1968
Classified as: cancer pathway; lung cancer pathway; lung cancer

Expression patterns of two major tumor suppressor pathways in lung cancer. These pathways are functionally linked to lung cancer and play role as a component of checkpoints and growth inhibitory pathways. Components which/who are activated in this pathway are Egfr, Erbb2, Rasl11b, and MYC in the Oncogenic singalling part. Frequent inactivated are TGF-beta R1/2, RB, p16INK4A, Tp53, and p14ARF, whie infrequent inactivated are Smad2 and Sma4. Both, the p14ARF/p53 and the p16INK4A/RB pathway lead to cell cycle arrest.

Interactions:
- Egfr -> Pik3ca
- Erbb2 -> Pik3ca
- Rasl11b binds ERK (Mapk1)
- ERK (Mapk1) -> p14ARF
- ERK (Mapk1) -> Ccnd1
- ERK (Mapk1) -> (p16INK4A, p15INK4B, Ccnd1, Cdk4, RB (Rb1))
- p14ARF -| Mdm2
- p14ARF -| E2F (Necab3)
- Mdm2 -| Tp53 (with CBP (Crebbp))
- Tp53 -> Mdm2
- Tp53 -> p21 (Cdkn1a)
- p21 (Cdkn1a) -| (Ccne1, Cdk2)
- (Ccne1, Cdk2) -> [cell cycle arrest]
- E2F (Necab3) -> p14ARF
- E2F (Necab3) -> [cell cycle arrest]
- Tgfb1 is linked to TGF-beta R1/2 (Tgfb2)
- TGF-beta R1/2 (Tgfb2) -> Smad2
- Pik3cd -> Akt1
- P (Smad4, Smad2) -| MYC (Bmyc)
- P (Smad4, Smad2) -> p15INK4B
- MYC (Bmyc) -| p15INK4B (PMID 11283613)
- MYC (Bmyc) -> Ccnd1
- p15INK4B -| Ccnd1
- DNA damage -> Atm
- Atm -> Tp53
- p16INK4A -| Ccnd1
- (Ccnd1, Cdk4) -| RB (Rb1)
- RB (Rb1) -| E2F (Necab3)

Also drawn, without a connecting line: Raf1; Map2k1; Dmp1; p300 (Ep300)

Genes and proteins (27): Pik3ca, Erbb2, Egfr, Mapk1, Map2k1, Raf1, Rasl11b, Akt1, Bmyc, Tgfb1, Smad4, Smad2, Tgfb2, Ccnd1, Cdk4, Rb1, Necab3, Dmp1, Mdm2, Crebbp, Tp53, Atm, Ep300, Ccne1, Cdk2, Cdkn1a, Pik3cd

Linked pathways: cell cycle arrest
Diagram labels: Oncogenic signaling; p14ARF/p53 pathway; p16INK4A/RB pathway; binds on DP1,2
Literature for components:
- p14ARF: PMID 9694806
References:
- Staller P et al. (2001) Repression of p15INK4b expression by Myc through association with Miz-1. Nat Cell Biol. PMID 11283613
- Osada H et al. (2002) Genetic alterations of multiple tumor suppressors and oncogenes in the carcinogenesis and progression of lung cancer. Oncogene. PMID 12379883
- Zhou BP et al. (2001) HER-2/neu induces p53 ubiquitination via Akt-mediated MDM2 phosphorylation. Nat Cell Biol. PMID 11715018
- Zindy F et al. (1998) Myc signaling via the ARF tumor suppressor regulates p53-dependent apoptosis and immortalization. Genes Dev. PMID 9694806